Causal activity model. Organism: Saccharomyces cerevisiae S288C.

1. activity of DUN1 [PMID 17158920]
   is causally upstream of or within replication fork processing [PMID 17158920]

Gene products: DUN1

Model: enabled by DUN1 Scer